Gh1
Organism: Mus musculus
Protein name: Somatotropin

Receptors in cell-cell communication lists:
- E0CXS6: listed by OmniPath ligrecextra; stimulation; PMID 1955498, 7862673, 7691587, 17500058, 2825030, 8943276, 12105275, 17145710, 9571026, 9030599, 1549776, 1935820, 11851338, 1948064, 9353194, 33312162, 21889455, 24280222, 31100495, 19927328, 10551877, 3349036, 26713839, 29145629, 23331499, 2387255, 32196115, 24243840, 31279174
- Prlr (Prolactin receptor): listed by OmniPath ligrecextra; stimulation; PMID 10966654, 9556914, 23192981, 20053995, 17145710, 7984244, 15082796, 31100495, 16546209, 27003442, 29145629, 23331499, 24243840